Regulation of the Hippo pathway by cAMP-PKA signaling
Protein kinase A activates the Hippo pathway to modulate cell proliferation and differentiation. Fa-Xing Yu, et al. Genes Dev. 2013 Jun 1;27(11):1223-1232. PMC3690396, F7

Regulation of the Hippo pathway by cAMP-PKA signaling. Upon stimulation of Gαs-coupled GPCR, activation of PKA by cAMP leads to inhibition of Rho GTPases, which indirectly inhibit Lats kinase activity. Stimulation of Gα12/13- or Gαq/11-coupled receptors antagonize the effect of cAMP or PKA on YAP phosphorylation by inducing Rho GTPases. Inhibition of YAP and TAZ mediates functions of cAMP and PKA on adipogenesis, cell proliferation, and apoptosis.

Candidate Homo sapiens genes, from OCR of the figure and alias matching: SAV1, RHO, MST1, LATS1, LATS2
